Pathway: L-alanine degradation via dehydrogenase pathway
Organism: Staphylococcus epidermidis (strain ATCC 35984 / DSM 28319 / BCRC 17069 / CCUG 31568 / BM 3577 / RP62A)

Class: Amino-acid degradation

Sub-pathway: NH(3) and pyruvate from L-alanine
Step 1 of 1: Alanine dehydrogenase, gene ald (SERP1272), UniProt Q5HNJ6, EC 1.4.1.1
  L-alanine + NAD(+) + H2O = pyruvate + NH4(+) + NADH + H(+) [RHEA:18405]
  Function: Catalyzes the reversible reductive amination of pyruvate to L-alanine. May play a role in cell wall synthesis as L-alanine is an important constituent of the peptidoglycan layer (By similarity).
